Curated chemical-gene interactions, Comparative Toxicogenomics Database
Organism: Mus musculus

The compound results in decreased activity of protein:
- Smad3 (PMID 21480330)

The compound results in decreased expression of protein:
- Smad3 (PMID 20682692)

Interactions in context:
- the compound inhibits the reaction [Folic Acid results in increased expression of ACTA2 protein] (PMID 31447676)
- the compound inhibits the reaction [Hydrogen Peroxide results in increased expression of ACTA2 protein] (PMID 32659284)
- the compound promotes the reaction [pyrazolanthrone inhibits the reaction [Folic Acid results in increased expression of ACTA2 protein]] (PMID 31447676)
- pyrazolanthrone promotes the reaction [the compound inhibits the reaction [Folic Acid results in increased expression of ACTA2 protein]] (PMID 31447676)
- the compound inhibits the reaction [Folic Acid results in increased activity of CASP3 protein] (PMID 31447676)
- the compound promotes the reaction [pyrazolanthrone inhibits the reaction [Folic Acid results in increased activity of CASP3 protein]] (PMID 31447676)
- pyrazolanthrone promotes the reaction [the compound inhibits the reaction [Folic Acid results in increased activity of CASP3 protein]] (PMID 31447676)
- the compound inhibits the reaction [Folic Acid results in decreased expression of CDH1 protein] (PMID 31447676)
- the compound inhibits the reaction [Hydrogen Peroxide results in decreased expression of CDH1 protein] (PMID 32659284)
- the compound promotes the reaction [pyrazolanthrone inhibits the reaction [Folic Acid results in decreased expression of CDH1 protein]] (PMID 31447676)
- pyrazolanthrone promotes the reaction [the compound inhibits the reaction [Folic Acid results in decreased expression of CDH1 protein]] (PMID 31447676)
- the compound inhibits the reaction [celastrol inhibits the reaction [Folic Acid results in decreased expression of CNR2 protein]] (PMID 29789558)
- the compound inhibits the reaction [Hydrogen Peroxide results in increased expression of COL1A1 protein] (PMID 32659284)
- the compound inhibits the reaction [Folic Acid results in increased expression of CST3 protein] (PMID 31447676)
- the compound promotes the reaction [pyrazolanthrone inhibits the reaction [Folic Acid results in increased expression of CST3 protein]] (PMID 31447676)
- pyrazolanthrone promotes the reaction [the compound inhibits the reaction [Folic Acid results in increased expression of CST3 protein]] (PMID 31447676)
- the compound inhibits the reaction [Folic Acid results in increased expression of FN1 protein] (PMID 31447676)
- the compound promotes the reaction [pyrazolanthrone inhibits the reaction [Folic Acid results in increased expression of FN1 protein]] (PMID 31447676)
- the compound inhibits the reaction [TGFB1 protein results in increased expression of LPCAT2 mRNA] (PMID 21480330)
- the compound inhibits the reaction [TGFB1 protein results in increased expression of LPCAT4 mRNA] (PMID 21480330)
- [pyrazolanthrone co-treated with the compound] inhibits the reaction [Folic Acid results in increased phosphorylation of MAPK8 protein] (PMID 31447676)
- the compound affects the reaction [pyrazolanthrone affects the reaction [[TGFB1 protein co-treated with TNF protein] affects the expression of PPARGC1A protein]] (PMID 31447676)
- the compound affects the reaction [[TGFB1 protein co-treated with TNF protein] affects the expression of PPARGC1A protein] (PMID 31447676)
- the compound inhibits the reaction [Folic Acid results in decreased expression of PPARGC1A protein] (PMID 31447676)
- the compound promotes the reaction [pyrazolanthrone inhibits the reaction [Folic Acid results in decreased expression of PPARGC1A protein]] (PMID 31447676)
- pyrazolanthrone affects the reaction [the compound affects the reaction [[TGFB1 protein co-treated with TNF protein] affects the expression of PPARGC1A protein]] (PMID 31447676)
- pyrazolanthrone promotes the reaction [the compound inhibits the reaction [Folic Acid results in decreased expression of PPARGC1A protein]] (PMID 31447676)
- the compound inhibits the reaction [Folic Acid results in increased phosphorylation of SMAD3 protein] (PMID 31447676)
- [pyrazolanthrone co-treated with the compound] inhibits the reaction [Folic Acid results in increased phosphorylation of SMAD3 protein] (PMID 31447676)
- the compound inhibits the reaction [TGFB1 protein results in increased expression of SMPD3 mRNA] (PMID 21480330)
- the compound inhibits the reaction [Hydrogen Peroxide results in increased expression of VIM protein] (PMID 32659284)

Effects on cell and tissue processes:
- the compound inhibits the reaction [Hydrogen Peroxide results in increased positive regulation of epithelial to mesenchymal transition], in Hepatocytes, Cell Line (PMID 32659284)
- the compound inhibits the reaction [Folic Acid results in increased release of cytochrome c from mitochondria], in Kidney, Mitochondria (PMID 31447676)
- the compound promotes the reaction [pyrazolanthrone inhibits the reaction [Folic Acid results in increased release of cytochrome c from mitochondria]], in Kidney, Mitochondria (PMID 31447676)
- pyrazolanthrone promotes the reaction [the compound inhibits the reaction [Folic Acid results in increased release of cytochrome c from mitochondria]], in Kidney, Mitochondria (PMID 31447676)

Compound: 6,7-dimethyl-2-(2E)-3-(1-methyl-2-phenyl-1H-pyrrolo(2,3-b)pyridin-3-yl-prop-2-enoyl)-1,2,3,4-tetrahydroisoquinoline hydrochloride (MeSH C508504)
